A KEGG ortholog group

[Pathways]
* Non-homologous end-joining (map03450)

[Diseases]
* Short stature, microcephaly, and endocrine dysfunction (H02578)

[Functional classification]
* KEGG Orthology (KO) > Brite Hierarchies > Protein families: genetic information processing > DNA repair and recombination proteins
* DNA repair and recombination proteins > Eukaryotic type > DSBR (double strand breaks repair) > NHEJ (non-homologous end-joining) > DNA Ligase 4 complex

The ortholog described above: DNA-repair protein XRCC4
KEGG ortholog K10886
Symbol: XRCC4

[Genes in model organisms]
* Homo sapiens (human): XRCC4
* Mus musculus (house mouse): Xrcc4
* Arabidopsis thaliana (thale cress): XRCC4
* Rattus norvegicus (rat): Xrcc4
* Danio rerio (zebrafish): xrcc4
* Oryza sativa japonica (Japanese rice): 4334058

[References]
* Chen L et al. Interactions of the DNA ligase IV-XRCC4 complex with DNA ends and the DNA-dependent protein kinase. J Biol Chem 275:26196-205 (2000) doi:10.1074/jbc.M000491200
